Arl4a (MGI:MGI:99437)
Organism: Mus musculus
Type: Gene Ontology causal activity model

Annotated activities:
- Arl4a has GTPase activity [author statement supported by traceable reference: PMID 9761722]
- Arl4a acts causally upstream of or within brown fat cell differentiation (results in acquisition of features of adipocyte) [direct assay: PMID 18492766]